Uncharacterized protein ykgG (ykgG, b0308, UniProt P77433)

Organism: Escherichia coli K-12 MG1655
General function: Unknown function
Specific function: Specific function unknown

Reactions
L-Lactic acid + Menaquinone 8 => Menaquinol 8 + Pyruvic acid

Metabolites
L-Lactic acid; Menaquinol 8; Pyruvic acid; Ubiquinol-8; Ubiquinone-8

References
PMID 9278503, PMID 19201793, PMID 16738553